AFP: pathway-derived functional interactions
Reactome functional interaction network. Organism: Homo sapiens.

AFP acts on and is acted on by [activation, catalysis, same complex, shared input] FAM20C.
AFP is acted on by [activation] FAM20A.
AFP is acted on by [expression control] CEBPA, CEBPB, EP300, NFIC.